D-erythronate 2-dehydrogenase
Rhea reaction RHEA:52544

Enzyme classification: EC 1.1.1.410, D-erythronate 2-dehydrogenase
Equation: D-erythronate + NAD(+) = 2-dehydro-D-erythronate + NADH + H(+)
Participants:
- D-erythronate: CHEBI:136591; formula C4H7O5, charge -1; SMILES O=C([O-])[C@H](O)[C@H](O)CO
- NAD(+) [NAD(1−)]: CHEBI:57540; formula C21H26N7O14P2, charge -1; SMILES NC(=O)c1ccc[n+]([C@@H]2O[C@H](COP(=O)([O-])OP(=O)([O-])OC[C@H]3O[C@@H](n4cnc5c(N)ncnc54)[C@H](O)[C@@H]3O)[C@@H](O)[C@H]2O)c1
- 2-dehydro-D-erythronate [(R)-3,4-dihydroxy-2-oxobutanoate]: CHEBI:136668; formula C4H5O5, charge -1; SMILES O=C([O-])C(=O)[C@H](O)CO
- NADH [NADH(2−)]: CHEBI:57945; formula C21H27N7O14P2, charge -2; SMILES NC(=O)C1=CN([C@@H]2O[C@H](COP(=O)([O-])OP(=O)([O-])OC[C@H]3O[C@@H](n4cnc5c(N)ncnc54)[C@H](O)[C@@H]3O)[C@@H](O)[C@H]2O)C=CC1
- H(+) [hydron]: CHEBI:15378; formula H, charge 1; SMILES [H+]
Reaction SMILES (left to right): O=C([O-])[C@H](O)[C@H](O)CO.NC(=O)C1=CC=C[N+]([C@@H]2O[C@H](COP(=O)([O-])OP(=O)([O-])OC[C@H]3O[C@@H](N4C=NC5=C4N=CN=C5N)[C@H](O)[C@@H]3O)[C@@H](O)[C@H]2O)=C1>>O=C([O-])C(=O)[C@H](O)CO.NC(=O)C1=CN([C@@H]2O[C@H](COP(=O)([O-])OP(=O)([O-])OC[C@H]3O[C@@H](N4C=NC5=C4N=CN=C5N)[C@H](O)[C@@H]3O)[C@@H](O)[C@H]2O)C=CC1.[H+]
Status: approved, chemically balanced.
Cross-references: MetaCyc RXN-18591

Enzymes curated in Swiss-Prot (2 proteins, 2 organisms):
- Cupriavidus necator (strain ATCC 17699 / DSM 428 / KCTC 22496 / NCIMB 10442 / H16 / Stanier 337) (Ralstonia eutropha): denD, D-erythronate dehydrogenase (Q0KBD2; experimental; PMID:27402745)
- Haemophilus influenzae (strain ATCC 51907 / DSM 11121 / KW20 / Rd): denD, D-erythronate dehydrogenase (P44094; experimental; PMID:27402745)

Literature: PMID:27402745
